Reaction: 1,2-di-(9Z-octadecenoyl)-sn-glycero-3-phosphocholine + 2 FERROCYTOCHROME-B5 + O2 = 2 FERRICYTOCHROME-B5 + 1-(9Z,12Z-octadecadienoyl)-2-(9Z-octadecenoyl)-sn-glycero-3-phosphocholine + 2 H2O
Not balanced or not checked.
Compounds:
- 1,2-di-(9Z-octadecenoyl)-sn-glycero-3-phosphocholine (MNXM1364449; chebi:74669), C44H84NO8P, charge 0, SMILES CCCCCCCC/C=C\CCCCCCCC(=O)OC[C@H](COP(=O)([O-])OCC[N+](C)(C)C)OC(=O)CCCCCCC/C=C\CCCCCCCC
- FERROCYTOCHROME-B5 (MNXM726613; seedM:cpd27031), C34H30FeN4O4*, charge -2, SMILES [*][Fe-2]123N4C5=CC6=C(C=C)C(C)=C(C=C7C(C)=C(CCC(=O)[O-])C(=[N+]71)[CH+]C1=C(CCC(=O)[O-])C(C)=C(C=C4C(C=C)=C5C)N12)N63
- O2 (MNXM735438; chebi:15379), O2, charge 0, SMILES O=O
- FERRICYTOCHROME-B5 (MNXM726595; seedM:cpd27029), C34H30FeN4O4*, charge -1, SMILES [*][Fe-]123N4C5=CC6=C(C=C)C(C)=C(C=C7C(C)=C(CCC(=O)[O-])C(=[N+]71)[CH+]C1=C(CCC(=O)[O-])C(C)=C(C=C4C(C=C)=C5C)N12)N63
- 1-(9Z,12Z-octadecadienoyl)-2-(9Z-octadecenoyl)-sn-glycero-3-phosphocholine (MNXM7977; chebi:89597), C44H82NO8P, charge 0, SMILES CCCCC/C=C\C/C=C\CCCCCCCC(=O)OC[C@H](COP(=O)([O-])OCC[N+](C)(C)C)OC(=O)CCCCCCC/C=C\CCCCCCCC
- H2O (WATER; mnx:WATER), H2O, charge 0, SMILES [H]O[H]

The same reaction in each source database:
- ModelSEED: O2 + 2 H+ + 1,2-(9Z-octadecenoyl)-sn-glycero-3-phosphocholine + 2 FERROCYTOCHROME-B5 = 2 H2O + 1-18:2-2-18:1-phosphatidylcholine + 2 FERRICYTOCHROME-B5

Names: acyl-lipid omega-6 desaturase (cytochrome b5)
EC numbers: 1.14.19.22 (acyl-lipid omega-6 desaturase (cytochrome b5))
Source identifiers: ModelSEED rxn41575
MetaNetX MNXR184127
